Phosphorylation of H2AX by ATM or ATR promotes recruitment of NBN and MRN complex to DNA damage sites (Human).
GO-CAM causal activity model. Organism: Homo sapiens.
Gene products: ATM, ATR, H2AX, NBN

Steps, upstream to downstream:
1. histone H2AXS139 kinase activity, enabled by ATR [direct assay: PMID 11673449]
   part of: DNA damage response [PMID 11673449]
   provides input for step 3 (H2AX chromatin-protein adaptor activity) [direct assay: PMID 11673449]

2. histone H2AXS139 kinase activity, enabled by ATM [sequence similarity: GO_REF:0000024]
   part of: DNA damage response [PMID 17875758]
   provides input for step 3 (H2AX chromatin-protein adaptor activity) [sequence similarity: GO_REF:0000024]

3. chromatin-protein adaptor activity, enabled by H2AX [direct assay: PMID 12419185]
   input: NBN [PMID 12419185]
   occurs in: site of double-strand break [PMID 12419185]
   part of: protein localization to site of double-strand break [PMID 12419185]
   directly positively regulates (+) step 4 (NBN chromatin-protein adaptor activity) [direct assay: PMID 12419185]

4. chromatin-protein adaptor activity, enabled by NBN [direct assay: PMID 24534091]
   input: Mre11 complex [PMID 24534091]
   occurs in: site of double-strand break [PMID 24534091]
   part of: protein localization to site of double-strand break [PMID 24534091]